Launching the T-Lineage Developmental Programme
Launching the T-Lineage Developmental Programme. Ellen V. Rothenberg, et al. Nat Rev Immunol. ;8(1):9-21. PMC3131407, Figure 1

Top panel: Path of T-cell precursors through the thymus during development. A major pathway for adult murine thymocyte development is depicted, with cells shown from the point of entry into the thymus at the cortico–medullary junction through their migration to the outer rim of the cortex during the progression toward commitment, on the left-hand path. Early T-cell precursors (ETP), double negative (DN) 2 subsets, DN3 subsets, and DN4 cells are defined as described in . In the adult thymus, the immigrants initially enter the thymus through vessels near the cortical-medullary junction, and migrate outward through the thymus as shown as they pass through the indicated stages. Note that at any given cell cycle, the ETPs appear to have the options either to continue their expansion, with minimal differentiation, in the cortical-medullary junction region or to differentiate into DN2 cells (presumably, DN2a cells as shown) and begin their migration outward through the cortex. For β-selection, they are situated in the extreme outer portion of the thymus (subscapsular zone). The reversal of migration for later stages of thymocyte development is shown on the right-hand path. Broken arrows depict alternative developmental pathways that are still open to ETP and different subsets of DN2 cells that are likely to correspond to DN2a and DN2b cells.
